Organism: Picosynechococcus sp. (strain ATCC 27264 / PCC 7002 / PR-6) (Agmenellum quadruplicatum)

Member: Elongation factor P, gene efp (SYNPCC7002_A0053), UniProt B1XKV1
  Location: Cytoplasm
  Function: Involved in peptide bond synthesis. Stimulates efficient translation and peptide-bond synthesis on native or reconstituted 70S ribosomes in vitro. Probably functions indirectly by altering the affinity of the ribosome for aminoacyl-tRNA, thus increasing their reactivity as acceptors for peptidyl transferase.
  Evidence for the pathway: by sequence model

Pathway: polypeptide chain elongation (protein biosynthesis) in Picosynechococcus sp. (strain ATCC 27264 / PCC 7002 / PR-6) (Agmenellum quadruplicatum).
